Pathway: fatty acid biosynthesis
Organism: Chlamydia abortus (strain DSM 27085 / S26/3) (Chlamydophila abortus)

Class: Lipid metabolism

Member: Acyl carrier protein, gene acpP (CAB473), UniProt Q5L605
  Location: Cytoplasm
  Function: Carrier of the growing fatty acid chain in fatty acid biosynthesis.
  Evidence for the pathway: by sequence model
